MNXR140388: chrysin 6-hydroxylase

Reaction: baicalein + NADP(+) + H2O = O2 + NADPH + chrysin
Mass and charge balanced.
Compounds:
- baicalein (MNXM2501; chebi:78324), C15H9O5, charge -1, SMILES O=C1C=C(C2=CC=CC=C2)OC2=C1C(O)=C(O)C([O-])=C2
- NADP(+) (MNXM5; chebi:58349), C21H25N7O17P3, charge -3, SMILES NC(=O)C1=CC=C[N+]([C@@H]2O[C@H](COP(=O)([O-])OP(=O)([O-])OC[C@H]3O[C@@H](N4C=NC5=C4N=CN=C5N)[C@H](OP(=O)([O-])[O-])[C@@H]3O)[C@@H](O)[C@H]2O)=C1
- H2O (WATER; mnx:WATER), H2O, charge 0, SMILES [H]O[H]
- O2 (MNXM735438; chebi:15379), O2, charge 0, SMILES O=O
- NADPH (MNXM738702; chebi:57783), C21H26N7O17P3, charge -4, SMILES NC(=O)C1=CN([C@@H]2O[C@H](COP(=O)([O-])OP(=O)([O-])OC[C@H]3O[C@@H](N4C=NC5=C4N=CN=C5N)[C@H](OP(=O)([O-])[O-])[C@@H]3O)[C@@H](O)[C@H]2O)C=CC1
- chrysin (MNXM8420; chebi:75095), C15H10O4, charge 0, SMILES O=C1C=C(C2=CC=CC=C2)OC2=C1C(O)=CC(O)=C2
EC numbers: 1.14.13

The same reaction in each source database:
- MetaCyc RXN-14237 (chrysin 6-hydroxylase): chrysin + NADPH + dioxygen + 2 H+ => baicalein + NADP+ + H2O
- ModelSEED rxn41649 (chrysin 6-hydroxylase): NADPH + O2 + H+ + Chrysin = H2O + NADP + Baicalein
